Model, perturbation of acetyl-CoA synthesis in crd1Δ cells
Loss of Cardiolipin Leads to Perturbation of Acetyl-CoA Synthesis. Vaishnavi Raja, et al. J Biol Chem. 2017 Jan 20;292(3):1092-1102. PMC5247643, F8

Model, perturbation of acetyl-CoA synthesis in crd1Δ cells. In the proposed model, loss of CL leads to decreased acetyl-CoA synthetase enzyme activity, resulting in accumulation of acetate and decreased synthesis of acetyl-CoA by the PDH bypass. To compensate for defects in the PDH bypass, PDH gene expression and protein synthesis are increased in CL-deficient cells. However, PDH activity is not increased, possibly because mitochondrial import, enzymatic activity, or assembly of PDH inside the mitochondria requires CL. Thus, a defective PDH bypass pathway results in decreased synthesis of acetyl-CoA, which is not compensated by PDH.

Automatic matches of the figure's words to Homo sapiens gene names (unchecked): PDHX, PDHB, DLD, DLAT, PDHA2, PDHA1
